RRM1 (ribonucleotide reductase M1)
Signalling relations curated in SPIKE. Organism: Homo sapiens.

Member of: RRM (complex); RRM-B (complex)
Upstream: E2F3 activates (+) RRM1 by transcription regulation. Generated from Curie catalysis cre1085 and reaction () [Calzone 2008, PMID 18319725]
Upstream: E2F4 inhibits (-) RRM1 by transcription regulation. Generated from Curie catalysis cre1162 and reaction () [Calzone 2008, PMID 18319725]
Upstream: E2F6 inhibits (-) RRM1 by transcription regulation. Generated from Curie catalysis cre1015 and reaction () [Calzone 2008, PMID 18319725]
Interacts with: RRM2B (IP) [PMID 14583450]; TNIK (Y2H) [PMID 17145710]; ATG5 (Y2H) [PMID 17145710, 17353931]; IKBKE (Y2H) [PMID 17145710, 17353931]; EIF6 (Y2H) [PMID 17145710, 17353931]; MCC (Y2H) [PMID 17145710]; RIF1 (Y2H) [PMID 17145710]; FTSJ1 (Y2H) [PMID 17145710, 17353931]; RRM2 (IP) [PMID 11781084, 16189514]; LRIF1 (Y2H) [PMID 16169070]; PRKAB1 (Y2H) [PMID 17145710, 17353931]; HLA-B (Y2H) [PMID 17145710, 17353931]